An enzyme

Reaction
L-serine + glyoxylate = 3-hydroxypyruvate + glycine

Reactions in KEGG
L-Serine + Glyoxylate <=> Hydroxypyruvate + Glycine (R00588)

Substrates
L-serine; glyoxylate

Products
3-hydroxypyruvate; glycine

Pathways
Glycine, serine and threonine metabolism (map00260)
Glyoxylate and dicarboxylate metabolism (map00630)
Methane metabolism (map00680)
Metabolic pathways (map01100)
Biosynthesis of secondary metabolites (map01110)
Microbial metabolism in diverse environments (map01120)

Name of this enzyme: serine---glyoxylate transaminase
EC 2.6.1.45
Class: Transferases > Transferring nitrogenous groups > Transaminases
Systematic name: L-serine:glyoxylate aminotransferase

Comment
A pyridoxal-phosphate protein.

Orthologs
alanine-glyoxylate transaminase / serine-glyoxylate transaminase / serine-pyruvate transaminase (AGXT, K00830): human AGXT; budding yeast AGX1; Arabidopsis AGT

History
EC 2.6.1.45 created 1972

References
Ireland RJ and Joy KW. Purification and properties of an asparagine aminotransferase from Pisum sativum leaves. Arch Biochem Biophys 223:291-6 (1983) PMID:6407397
King J and Waygood ER. Glyoxylate aminotranferases from wheat leaves. Can J Biochem 46:771-9 (1968) PMID:5672858
Smith IK. Purification and characterization of serine:glyoxylate aminotransferase from kidney bean (Phaseolus vulgaris). Biochim Biophys Acta 321:156-64 (1973) PMID:4750762
